A human gene variant entry

Variations:
* mutations; OmimVar: 602956

Networks:
* Interstrand crosslink repair (nt06508)

Diseases:
* Fanconi anemia (H00238)

Name of this variant: FANCG mutation
KEGG variant 2189v1, Homo sapiens
Type: Loss of function
Gene: FANCG  Fanconi anemia group G protein

References:
* Demuth I et al. Spectrum of mutations in the Fanconi anaemia group G gene, FANCG/XRCC9. Eur J Hum Genet 8:861-8 (2000) PMID:11093276
